EC 3.5.4.37: double-stranded RNA adenine deaminase (BRENDA) (part 1 of 2)
Reaction: adenine in double-stranded RNA + H2O = hypoxanthine in double-stranded RNA + NH3
Class: Hydrolases > Acting on carbon-nitrogen bonds, other than peptide bonds > In cyclic amidines
Synonyms: ADAR, ADAR1, ADAR1L, ADAR1S, ADAR2, adenosine deaminase acting on RNA 1, adenosine deaminase acting on RNA-1, APOBEC1, bADAR1a, CiADAR1, dADAR, double-stranded RNA adenosine deaminase, double-stranded RNA-specific adenosine deaminase, double-stranded RNA-specific adenosine deaminase 1, DRADA1, dsRAD, dsRNA adenosine deaminase, hADAR1, hADAR1a, hADAR2, hADAR2-D

Protein:
- Xenopus laevis, Homo sapiens, Mus musculus, Rattus norvegicus, Ctenopharyngodon idella, Bos taurus, Caenorhabditis elegans, Drosophila melanogaster, Equus caballus, Equus asinus asinus, Equus sp. [Hough 1994, Schwartz 1999, Wang 2011, Lehmann 2000, Yang 2010, Yang 2012, Veliz 2003, Dawson 2004, Valente 2007, Lehmann 1999, Macbeth 2007, O'Connell 1998, Källman 2003, Galeano 2013, Herbert 1997, Wong 2002, Morse 2002, Gallo 2008, Riedmann 2008, Hundley 2010, Samuel 2011, Qiu 2013, Weiden 2014, Tang 2015a, Tang 2016]
- further papers [Tang 2015b]
- A0A3G1FKL8; Artemia parthenogenetica [Dai 2016]
- ADAR (P55265); Homo sapiens [Cho 2003, Desterro 2003, Nie 2005, Song 2016, Samuel 2019, Zhou 2019, Gannon 2018, Wang 2015]
- ADAR (P55265) (P55265-1, isoform ADAR1); Homo sapiens [Li 2009]
- Adar (Q99MU3); Mus musculus [Jacobs 2009, Cho 2003, Hartner 2004, Wang 2003, XuFeng 2009, George 2016, Liddicoat 2015]
- Adar (Q9NII1); Drosophila melanogaster [Palladino 2000]
- ADARB1 (P78563); Homo sapiens [Wong 2001, Macbeth 2005, Tomaselli 2015, Phelps 2015, Li 2015]
- APOBEC1 (P41238); Homo sapiens [Ikeda 2008]

Natural substrates and products:
- overexpression of p150 ADAR1 has no significant effect on the yield of vesicular stomatitis virus. reduction of p110 and p150 ADAR1 proteins to less than 10% to 15% of parental levels (ADAR1-deficient) has no significant effect on growth of Vesicular Stomatitis Virus in the absence of interferon treatment. The level of phosphorylated protein kinase PKR is increased in ADAR1-deficient cells compared to ADAR1-sufficient cells following IFN treatment, regardless of viral infection. ADAR1 suppresses activation of protein kinase PKR and inhibition of growth of Vesicular Stomatitis Virus in response to interferon treatment; Homo sapiens [Li 2009]
- adenine in double-stranded RNA + H2O -> hypoxanthine in double-stranded RNA + NH3; Xenopus laevis, Mus musculus, Homo sapiens, Bos taurus, Rattus norvegicus, Equus caballus [Hough 1994, Wang 2011, O'Connell 1998, Källman 2003, Wong 2002, Gallo 2008, Qiu 2013, Weiden 2014, Tang 2015a]
- adenine in double-stranded RNA + H2O -> hypoxanthine in double-stranded RNA + NH3 (A-to-I editing is a form of nucleotide substitution editing, because I is decoded as guanosine instead of A by ribosomes during translation and by polymerases during RNA-dependent RNA replication. Additionally, A-to-I editing can alter RNA structure stability as I:U mismatches are less stable than A:U base pairs. Both viral and cellular RNAs are edited by ADARs. A-to-I editing is of broad physiologic significance. Among the outcomes of A-to-I editing are biochemical changes that affect how viruses interact with their hosts, changes that can lead to either enhanced or reduced virus growth and persistence depending upon the specific virus); Homo sapiens [Samuel 2011]
- adenine in double-stranded RNA + H2O -> hypoxanthine in double-stranded RNA + NH3 (ADAR1 has the potential both to change information content through editing of mRNA and to regulate gene expression through interacting with the NF90 family proteins); Homo sapiens [Nie 2005]
- adenine in double-stranded RNA + H2O -> hypoxanthine in double-stranded RNA + NH3 (ADAR1 is an editing enzyme that deaminates adenosine to inosine in long double stranded RNA duplexes and specific pre-mRNA transcripts); Homo sapiens [Desterro 2003]
- adenine in double-stranded RNA + H2O -> hypoxanthine in double-stranded RNA + NH3 (ADAR2 is an editing enzymes that deaminates adenosine to inosine in long double stranded RNA duplexes and specific pre-mRNA transcripts); Homo sapiens [Desterro 2003]
- adenine in double-stranded RNA + H2O -> hypoxanthine in double-stranded RNA + NH3 (although codon editing is important, it represents only a small fraction of the editing events in the transcriptome. Editing sites in non-coding regions of RNA are more prevalent. Introns and untranslated regions of mRNA are the primary non-coding targets, but editing also occurs in small RNAs, such as miRNAs. The enzyme functions in the regulation of a variety of post-transcriptional processes. Inosine has different base-pairing properties from adenosine, and thus, editing alters RNA structure, coding potential and splicing patterns. Function primarily in proteome diversification, especially in the nervous system. Inosine is recognized as guanosine by the translation and splicing machineries, and thus, ADARs can alter the protein-coding information of an mRNA. In addition, because inosine prefers to pair with cytidine, ADARs destabilize dsRNA by changing AU base-pairs to IU mismatches, or increase its stability by changing AC mismatches to IC base-pairs); Homo sapiens [Hundley 2010]
- adenine in double-stranded RNA + H2O -> hypoxanthine in double-stranded RNA + NH3 (although codon editing is important, it represents only a small fraction of the editing events in the transcriptome. Editing sites in non-coding regions of RNA are more prevalent. Introns and untranslated regions of mRNA are the primary non-coding targets, but editing also occurs in small RNAs, such as miRNAs. functions in the regulation of a variety of post-transcriptional processes. Inosine has different base-pairing properties from adenosine, and thus, editing alters RNA structure, coding potential and splicing patterns. Function primarily in proteome diversification, especially in the nervous system. Inosine is recognized as guanosine by the translation and splicing machineries, and thus, ADARs can alter the protein-coding information of an mRNA. In addition, because inosine prefers to pair with cytidine, ADARs destabilize dsRNA by changing AU base-pairs to IU mismatches, or increase its stability by changing AC mismatches to IC base-pairs); Caenorhabditis elegans [Hundley 2010]
- adenine in double-stranded RNA + H2O -> hypoxanthine in double-stranded RNA + NH3 (editing of Blcap, FlnA, and some sites within B1 and B2 SINEs clearly depends on ADAR1); Mus musculus [Riedmann 2008]
- adenine in double-stranded RNA + H2O -> hypoxanthine in double-stranded RNA + NH3 (editing of RNA changes the read-out of information from DNA by altering the nucleotide sequence of a transcript. One type of RNA editing found in all metazoans uses double-stranded RNA (dsRNA) as a substrate and results in the deamination of adenosine to give inosine, which is translated as guanosine); Homo sapiens [Herbert 1997]
- adenine in double-stranded RNA + H2O -> hypoxanthine in double-stranded RNA + NH3 (the enzyme catalyzes the hydrolytic deamination of adenosine to inosine in completely or partially double-stranded RNA); Homo sapiens [Wong 2001]
- adenine in double-stranded RNA + H2O -> hypoxanthine in double-stranded RNA + NH3 (the enzyme is involved in involved in the editing of mammalian RNAs by the site-specific conversion of adenosine to inosine); Rattus norvegicus [Dawson 2004]
- adenosine in double-stranded RNA + H2O -> hypoxanthine in double-stranded RNA + NH3 (although codon editing is important, it represents only a small fraction of the editing events in the transcriptome. Editing sites in non-coding regions of RNA are more prevalent. Introns and untranslated regions of mRNA are the primary non-coding targets, but editing also occurs in small RNAs, such as miRNAs. functions in the regulation of a variety of post-transcriptional processes. Inosine has different base-pairing properties from adenosine, and thus, editing alters RNA structure, coding potential and splicing patterns. Function primarily in proteome diversification, especially in the nervous system. Inosine is recognized as guanosine by the translation and splicing machineries, and thus, ADARs can alter the protein-coding information of an mRNA. In addition, because inosine prefers to pair with cytidine, ADARs destabilize dsRNA by changing AU base-pairs to IU mismatches, or increase its stability by changing AC mismatches to IC base-pairs); Drosophila melanogaster [Hundley 2010]

Substrates and products:
- human APOBEC1 possesses no antiviral activity; Homo sapiens [Ikeda 2008]
- no product is observed with N6-ethyladenosine or 2,6-diaminopurine ribonucleoside in double-stranded RNA; Homo sapiens [Veliz 2003]
- 8-azaadenine in double-stranded RNA + H2O -> 8-azahypoxanthine in double-stranded RNA + NH3 (8-aza substitution at adenosine in various RNA substrates accelerates the rate of deamination at these sites by ADAR2 (2.8-17-fold). The magnitude of this effect depends on the RNA structural context of the reacting nucleotide); Homo sapiens [Veliz 2003]
- adenine in double-stranded RNA + H2O -> hypoxanthine in double-stranded RNA + NH3; Homo sapiens, Drosophila melanogaster, Caenorhabditis elegans [Veliz 2003, Desterro 2003, Nie 2005, Hundley 2010]
- adenine in double-stranded RNA + H2O -> hypoxanthine in double-stranded RNA + NH3 (ADAR1 contains a domain (Zalpha) that binds specifically to the left-handed Z-DNA conformation with high affinity. As formation of Z-DNA in vivo occurs 5' to, or behind, a moving RNA polymerase during transcription, recognition of Z-DNA by DRADA1 provides a plausible mechanism by which DRADA1 can be targeted to a nascent RNA so that editing occurs before splicing); Homo sapiens [Herbert 1997]
- adenine in double-stranded RNA + H2O -> hypoxanthine in double-stranded RNA + NH3 (ADAR1 has a preference for binding simple duplex RNA as compared to highly structured RNA substrates); Homo sapiens [Wang 2015]
- adenine in double-stranded RNA + H2O -> hypoxanthine in double-stranded RNA + NH3 (ADAR1 specifically or preferentially edits 5HT2CR A and B sites); Mus musculus [Wang 2011]
- adenine in double-stranded RNA + H2O -> hypoxanthine in double-stranded RNA + NH3 (ADAR1-S edits HDV RNA during replication); Homo sapiens [Wong 2002]
- adenine in double-stranded RNA + H2O -> hypoxanthine in double-stranded RNA + NH3 (RNA editing catalyzed by ADAR1 and ADAR2 involves the site-specific conversion of adenosine to inosine within imperfectly duplexed RNA. ADAR1- and ADAR2-mediated editing occurs within transcripts of glutamate receptors in the brain and in hepatitis delta virus RNA in the liver. The Q/R site within the GluR-B premessage is edited more efficiently by ADAR2 than it is by ADAR1. The converse is true for the 160 site within this same transcript. The base-pairing status of the targeted adenosine can affect the efficiency of editing by both ADAR1 and ADAR2. When the the substrate contains an A:C mismatch at the editing site, editing by both ADARs is enhanced compared to when A:A or A:G mismatches or A:U base pairs occurr at the same site. The deaminase domains plays a dominant role in defining the substrate specificity of the resulting enzyme); Homo sapiens [Wong 2001]
- adenine in double-stranded RNA + H2O -> hypoxanthine in double-stranded RNA + NH3 (dsRNA is deaminated at the same sites whether it exists as a free molecule or is flanked by internal loops. Internal loops delineate helix ends for ADAR1. Since ADAR1 deaminates short RNAs at fewer adenosines than long RNAs, loops decrease the number of deaminations within an RNA by dividing a long RNA into shorter substrates); Xenopus laevis [Lehmann 1999]
- adenine in double-stranded RNA + H2O -> hypoxanthine in double-stranded RNA + NH3 (editing frequency in rADAR2 pre-mRNA. Both sequence and structural elements are required to define adenosine moieties targeted for specific ADAR2-mediated deamination); Rattus norvegicus [Dawson 2004]
- adenine in double-stranded RNA + H2O -> hypoxanthine in double-stranded RNA + NH3 (identification of ADAR substrates. RNA hairpins in noncoding regions of Caenorhabditis elegans mRNA are edited); Caenorhabditis elegans [Morse 2002]
- adenine in double-stranded RNA + H2O -> hypoxanthine in double-stranded RNA + NH3 (identification of ADAR substrates. RNA hairpins in noncoding regions of human brain mRNA are edited); Homo sapiens [Morse 2002]
- adenine in double-stranded RNA + H2O -> hypoxanthine in double-stranded RNA + NH3 (like ADAR1, ADAR2 has a 5' neighbor preference (A = U > C = G), but, unlike ADAR1, also has a 3' neighbor preference (U = G > C = A). ADAR2 prefers certain trinucleotide sequences (UAU, AAG, UAG, AAU). ADAR1 and ADAR2 have overlapping specificities. Xenopus and human ADAR1 have a highly similar, or identical, deamination specificity); Homo sapiens [Lehmann 2000]
- adenine in double-stranded RNA + H2O -> hypoxanthine in double-stranded RNA + NH3 (pre-mRNA of glutamate receptor subunit B. ADAR2 selectively edits the R/G site (R/G stem-loop), while ADAR1 edits more promiscuously at several other adenosines in the double-stranded stem. The immediate structure surrounding the editing site is important. A purine opposite to the editing site has a negative effect on both selectivity and efficiency of editing. More distant internal loops in the substrate have minor effects on site selectivity, while efficiency of editing is influenced. Changes in the RNA structure that affected editing do not alter the binding abilities of ADAR2. Binding and catalysis are independent events); Rattus norvegicus [Källman 2003]
- adenine in double-stranded RNA + H2O -> hypoxanthine in double-stranded RNA + NH3 (the nucleoside analog 8-azanebularine is introduced into this RNA (and derived constructs) to mechanistically trap the protein-RNA complex without catalytic turnover for EMSA and ribonuclease footprinting analyses. The human ADAR2 deaminase domain requires duplex RNA and is sensitive to 2-deoxy substitution at nucleotides opposite the editing site, the local sequence and 8-azanebularine nucleotide positioning on the duplex. The human ADAR2 deaminase domain protects about 23 nt on the edited strand around the editing site in an asymmetric fashion (about 18 nt on the 5' side and about 5 nt on the 3x02 side)); Homo sapiens [Phelps 2015]
- adenine in double-stranded RNA + H2O -> hypoxanthine in double-stranded RNA + NH3 (the specificity of the ADAR1 and ADAR2 deaminases ranges from highly site-selective to non-selective, dependent on the duplex structure of the substrate RNA); Homo sapiens [Samuel 2011]
- N6-methyladenine in double-stranded RNA + H2O -> N6-methylhypoxanthine in double-stranded RNA + NH3 (slow substrate for ADAR2, 2% of the rate compared to that of adenosine); Homo sapiens [Veliz 2003]

Cofactors:
- Inositol hexakisphosphate (is buried within the enzyme core, contributing to the protein fold. Inositol hexakisphosphate is required for activity. Amino acids that coordinate inositol hexakisphosphate in the crystal structure are conserved in some adenosine deaminases that act on tRNA); Homo sapiens [Macbeth 2005]

Metals and ions:
- Zinc (the structure reveals zinc in the active site); Homo sapiens [Macbeth 2005]

Inhibitors (-):
- no inhibition: DNA (salmon sperm, 0.3 mg/ml), RNA (torula yeast, 0.3 mg/ml), acidic proteins (bovine serum albumin and casein, 2.0 mg/ml), polyglutamic acid (2.0 mg/ml), glutamic acid (2 mM), glutamine (2 mM), glyceraldehyde 6-phosphate (2 mM), CaCl2 (5.0 mM), MgCl2 (5.0 mM), EDTA (10 mM), EGTA (10 mM), ATP (10 mM), GTP (10 mM), 5'-AMP (10 mM), adenosine (10 mM), hypoxanthine (10 mM); Xenopus laevis [Hough 1994]
- 8-azanebularine; Homo sapiens [Veliz 2003]
- ammonium acetate (0.4 M, complete inhibition); Xenopus laevis [Hough 1994]
- Basic proteins (histones and lysozyme, 0.5 mg/ml, complete inhibition); Xenopus laevis [Hough 1994]
- Double-stranded RNA (excess of substrate inhibits); Xenopus laevis [Hough 1994]
- heparin (0.5 mg/ml, complete inhibition); Xenopus laevis [Hough 1994]
- iodoacetate (10 mM, complete inhibition); Xenopus laevis [Hough 1994]
- KCl (0.2 M, complete inhibition); Xenopus laevis [Hough 1994]
- N-ethylmaleimide (10 mM, complete inhibition); Xenopus laevis [Hough 1994]
- NaCl (0.2 M, complete inhibition); Xenopus laevis [Hough 1994]
- potassium phosphate; Xenopus laevis [Hough 1994]
- Sodium phosphate; Xenopus laevis [Hough 1994]
- spermidine (0.5 mg/ml, complete inhibition); Xenopus laevis [Hough 1994]
- TLCK (1 mM, complete inhibition); Xenopus laevis [Hough 1994]
- ZnCl2 (1 mM, complete inhibition); Xenopus laevis [Hough 1994]

Ki:
- 0.00004 mM for 8-azanebularine (pH 7.5, 30°C); Homo sapiens [Veliz 2003]

IC50:
- 15 mM for 8-azanebularine (pH 7.5, 30°C); Homo sapiens [Veliz 2003]

kcat:
- 0.0012 s-1 for adenine in double-stranded RNA (pH 7.5, 30°C); Homo sapiens [Veliz 2003]
- 0.0072 s-1 for 8-azaadenine in double-stranded RNA (pH 7.5, 30°C); Homo sapiens [Veliz 2003]

Specific activity:
- 0.002 µmol/min/mg (25°C, pH 7.9); Xenopus laevis [Hough 1994]

Function:
- malfunction (A-to-I underediting at the glutamine (Q)/arginine (R) site of the glutamate receptor subunit B (GluR-B) is associated with the pathogenesis and invasiveness of glioma and is confirmed in the glioma cell lines U87, U251 and A172 compared with that in normal human astrocytes. The expression of ADAR2 mRNA was not significantly altered in the glioma cell lines. Aberrant alternative splicing pattern of ADAR2 downregulates A-to-I editing in glioma); Homo sapiens [Li 2015]
- malfunction (ADAR1 knockout embryos die at day 11.5 to 12. ADAR1 is not completely necessary for cell survival because some cells survive without ADAR1. ADAR1 is dispensable in pluripotent cells for their survival and proliferation); Mus musculus [Wang 2011]
- malfunction (ADAR1-/- homozygous embryos die at E11.0 to E12.5. Widespread apoptosis is detected in many tissues of ADAR1-/- embryos collected live at E10.5 to E11.5, despite their normal gross appearance); Mus musculus [Wang 2003]
- malfunction (dysregulation of A-to-I editing by ADAR1 can have profound consequences, ranging from effects on cell growth and development to autoimmune disorders); Homo sapiens [Samuel 2019]
- malfunction (homozygosity for two different null alleles of ADAR1 causes a consistent embryonic phenotype appearing early at embryonic day 11 and leading to death between embryonic days 11.5 and 12.5. This phenotype manifests a rapidly disintegrating liver structure, along with severe defects in definitive hematopoiesis, encompassing both erythroid and myeloid/granuloid progenitors as well as spleen colonyforming activity from the aorta-gonad-mesonephros region and fetal liver); Mus musculus [Hartner 2004]
- malfunction (interferon treatment of Adar1-/-x02cells lacking both the p110 constitutive and p150 interferon-inducible ADAR1 proteins induces formation of stress granules, whereas neither wild-type nor Adar2x02-/-x02 cells display a comparable stress granule response following interferon treatment. Phosphorylation of protein synthesis initiation factor eIF2alpha at Ser51 is increased in interferon-treated Adar1x02-/-x02cells but not in either wild-type or Adar2x02-/- cells following interferon treatment); Mus musculus [George 2016]
- malfunction (knock-down of ADAR1 increases HIV-1 replication in primary macrophages); Homo sapiens [Weiden 2014]
- malfunction (knockdown of ADAR by RNA interference induces formation of pseudo-diapause embryos, which lack resistance to the stresses and exhibit high levels of apoptosis); Artemia parthenogenetica [Dai 2016]
- malfunction (knockdown of ADAR2 expression markedly impairs glucose-stimulated insulin secretion in the rat insulinoma INS-1 cells and primary pancreatic islets and significantly diminishes KCl-stimulated secretion of exogenous human growth hormone or endogenous chromogranin B protein in the rat adrenal pheochromocytoma PC12 cells); Rattus norvegicus [Yang 2010]
- malfunction (loss of ADAR1 induces endoplasmic reticulum stress and activation of interferon signaling, and alters expression in WNT targets, followed by intestinal inflammation and crypt apoptosis); Mus musculus [Qiu 2013]
- malfunction (the ADAR2 knockout phenotype can be attributed to the lack of editing of the GluR-B receptor. ADAR1 deficiency results in an embryonic lethal phenotype); Mus musculus [Riedmann 2008]
- malfunction (worms lacking ADARs have defects in chemotaxis); Caenorhabditis elegans [Hundley 2010]
- metabolism (ADAR2 is the main enzyme responsible for A-to-I editing in humans); Homo sapiens [Li 2015]
- metabolism (role of ADAR1 as a suppressor of dsRNA-triggered innate immune responses); Homo sapiens [Samuel 2019]
- metabolism (the enzyme (ADAR1) regulates the phosphorylation of activation of protein kinase (PKR) and eukaryotic translation initiation factor 2 alpha (eIF2) in both an IFN-dependent and IFN-independent manner, and its inhibitory effect on the IFN production partially contributes to its proviral effect. The enzyme promotes the Zika virus replication by inhibiting the activation of protein kinase PKR); Homo sapiens [Zhou 2019]
- metabolism (the enzyme contributes to resistance to stress in Artemia diapause embryos); Artemia parthenogenetica [Dai 2016]
- metabolism (the enzyme is an essential gene for the survival of a subset of cancer cell lines. ADAR1-dependent cell lines display increased expression of interferon-stimulated genes. Activation of type I interferon signaling in the context of ADAR1 deficiency can induce cell lethality in non-ADAR1-dependent cell lines); Homo sapiens [Gannon 2018]
- metabolism ADAR1 is an essential enzyme for normal development. The interferon-inducible ADAR1p150 is involved in immune responses to both exogenous and endogenous triggers, whereas the functions of the constitutively expressed ADAR1p110 are variable. ADAR1 is involved in the recognition of self versus non-self dsRNA. This provides potential explanations for its links to hematopoiesis, type I interferonopathies, and viral infections. Editing in both coding and noncoding sequences results in diseases ranging from cancers to neurological abnormalities. Furthermore, editing of noncoding sequences, like microRNAs, can regulate protein expression, while editing of Alu sequences can affect translational efficiency and editing of proximal sequences. Identifications of long noncoding RNA and retrotransposons as editing targets expand the effects of A-to-I editing. Besides editing, ADAR1 also interacts with other dsRNA-binding proteins in editing-independent manners; Homo sapiens [Song 2016]
- physiological function (A-to-I editing of endogenous dsRNA is the essential function of ADAR1, preventing the activation of the cytosolic dsRNA response by endogenous transcripts); Mus musculus [Liddicoat 2015]
- physiological function (ADAR1 has the potential both to change information content through editing of mRNA and to regulate gene expression through interacting with the NF90 family proteins); Homo sapiens [Nie 2005]
- physiological function (ADAR1 is essential for intestinal homeostasis and stem cell maintenance by suppressing endoplasmic reticulum stress and interferon signaling); Mus musculus [Qiu 2013]
- physiological function (ADAR1 is required for cell survival and embryo development by protecting against stress-induced apoptosis); Mus musculus [Wang 2003]
- physiological function (ADAR1 plays an essential role in adult hematopoiesis through its RNA editing activity in hematopoietic progenitor cells); Mus musculus [XuFeng 2009]
- physiological function (ADAR1 restricts HIV-1 replication post-transcriptionally in macrophages harboring HIV-1 provirus); Homo sapiens [Weiden 2014]
- physiological function (ADAR1 significantly promotes equine infectious anemia virus replication and infectivity); Equus caballus [Tang 2015a]
- physiological function (ADAR2-editing activity inhibits glioblastoma growth through the modulation of the CDC14B/Skp2/p21/p27 axis); Homo sapiens [Galeano 2013]
- physiological function (editing of RNA changes the read-out of information from DNA by altering the nucleotide sequence of a transcript. One type of RNA editing found in all metazoans uses double-stranded RNA (dsRNA) as a substrate and results in the deamination of adenosine to give inosine, which is translated as guanosine); Homo sapiens [Herbert 1997]
- physiological function (equine ADAR1 (eADAR1) is a positive regulator of equine infectious anemia virus (EIAV). eADAR1 significantly promotes EIAV replication, and the enhancement of viral protein expression is associated with the long terminal repeat (LTR) and Rev response element regions. The RNA binding domain 1 of eADAR1 is essential only for enhancing LTR-mediated gene expression. eADAR1 increases the EIAV infectivity); Equus sp. [Tang 2015b]
- physiological function (the enzyme (ADAR2) is a radar enzyme that maintains a degree of editing in the miRNA population and balances miRNA expression, maintaining them at physiological, that is, safe, levels. Whenever ADAR2 is impaired (that is, in glioblastoma), miRNA homeostasis is altered and this may contribute to cancer progression. The major effect of ADAR2 is to reduce the expression of a large number of miRNAs, most of which act as onco-miRNAs. ADAR2 can edit miR-222/221 and miR-21 precursors and decrease the expression of the corresponding mature onco-miRNAs in vivo and in vitro, with important effects on cell proliferation and migration); Homo sapiens [Tomaselli 2015]
- physiological function (the enzyme is implicated in the antiviral immune response); Ctenopharyngodon idella [Yang 2012]

References:
[Hough 1994] Hough, R.F.; Bass, B.L. Purification of the Xenopus laevis double-stranded RNA adenosine deaminase (1994), J. Biol. Chem., 269, 9933-9939.
[Schwartz 1999] Schwartz, T.; Shafer, K.; Lowenhaupt, K.; Hanlon, E.; Herbert, A.; Rich, A. Crystallization and preliminary studies of the DNA-binding domain Za from ADAR1 complexed to left-handed DNA (1999), Acta Crystallogr. Sect. D, 55, 1362-1364.
[Wang 2011] Wang, Q. RNA editing catalyzed by ADAR1 and its function in mammalian cells (2011), Biochemistry (Moscow), 76, 900-911.
[Lehmann 2000] Lehmann, K.A.; Bass, B.L. Double-stranded RNA adenosine deaminases ADAR1 and ADAR2 have overlapping specificities (2000), Biochemistry, 39, 12875-12884.
[Jacobs 2009] Jacobs, M.M.; Fogg, R.L.; Emeson, R.B.; Stanwood, G.D. ADAR1 and ADAR2 expression and editing activity during forebrain development (2009), Dev. Neurosci., 31, 223-237.
[Yang 2010] Yang, L.; Zhao, L.; Gan, Z.; He, Z.; Xu, J.; Gao, X.; Wang, X.; Han, W.; Chen, L.; Xu, T.; Li, W.; Liu, Y. Deficiency in RNA editing enzyme ADAR2 impairs regulated exocytosis (2010), FASEB J., 24, 3720-3732.
[Yang 2012] Yang, C.; Su, J.; Li, Q.; Zhang, R.; Rao, Y. Identification and expression profiles of ADAR1 gene, responsible for RNA editing, in responses to dsRNA and GCRV challenge in grass carp (Ctenopharyngodon idella) (2012), Fish Shellfish Immunol., 33, 1042-1049.
[Veliz 2003] Veliz, E.A.; Easterwood, L.M.; Beal, P.A. Substrate analogues for an RNA-editing adenosine deaminase: mechanistic investigation and inhibitor design (2003), J. Am. Chem. Soc., 125, 10867-10876.
[Cho 2003] Cho, D.S.; Yang, W.; Lee, J.T.; Shiekhattar, R.; Murray, J.M.; Nishikura, K. Requirement of dimerization for RNA editing activity of adenosine deaminases acting on RNA (2003), J. Biol. Chem., 278, 17093-17102.
[Hartner 2004] Hartner, J.C.; Schmittwolf, C.; Kispert, A.; Müller, A.M.,; Higuchi, M.; Seeburg, P.H. Liver disintegration in the mouse embryo caused by deficiency in the RNA-editing enzyme ADAR1 (2004), J. Biol. Chem., 279, 4894-4902.
[Dawson 2004] Dawson, T.R.; Sansam, C.L.; Emeson, R.B. Structure and sequence determinants required for the RNA editing of ADAR2 substrates (2004), J. Biol. Chem., 279, 4941-4951.
[Wang 2003] Wang, Q.; Miyakoda, M.; Yang, W.; Khillan, J.; Stachura, D.L.; Weiss, M.J.; Nishikura, K. Stress-induced apoptosis associated with null mutation of ADAR1 RNA editing deaminase gene (2003), J. Biol. Chem., 279, 4952-4961.
[Valente 2007] Valente, L.; Nishikura, K. RNA binding-independent dimerization of adenosine deaminases acting on RNA and dominant negative effects of nonfunctional subunits on dimer functions (2007), J. Biol. Chem., 282, 16054-16061.
[Desterro 2003] Desterro, J.M.; Keegan, L.P.; Lafarga, M.; Berciano, M.T.; O'Connell, M.; Carmo-Fonseca, M. Dynamic association of RNA-editing enzymes with the nucleolus (2003), J. Cell Sci., 116, 1805-1818.
[Lehmann 1999] Lehmann, K.A.; Bass, B.L. The importance of internal loops within RNA substrates of ADAR1 (1999), J. Mol. Biol., 291, 1-13.
[Macbeth 2007] Macbeth, M.R.; Bass, B.L. Large-scale overexpression and purification of ADARs from Saccharomyces cerevisiae for biophysical and biochemical studies (2007), Methods Enzymol., 424, 319-331.
[O'Connell 1998] O'Connell, M.A.; Gerber, A.; Keegan, L.P. Purification of native and recombinant double-stranded RNA-specific adenosine deaminases (1998), Methods, 15, 51-62.
[Nie 2005] Nie, Y.; Ding, L.; Kao, P.N.; Braun, R.; Yang, J.H. ADAR1 interacts with NF90 through double-stranded RNA and regulates NF90-mediated gene expression independently of RNA editing (2005), Mol. Cell. Biol., 25, 6956-6963.
[Källman 2003] Källman, A.M.; Sahlin, M.; Ohman, M. ADAR2 A->I editing: site selectivity and editing efficiency are separate events (2003), Nucleic Acids Res., 31, 4874-4881.
[Ikeda 2008] Ikeda, T.; Ohsugi, T.; Kimura, T.; Matsushita, S.; Maeda, Y.; Harada, S.; Koito, A. The antiretroviral potency of APOBEC1 deaminase from small animal species (2008), Nucleic Acids Res., 36, 6859-6871.
[Galeano 2013] Galeano, F.; Rossetti, C.; Tomaselli, S.; Cifaldi, L.; Lezzerini, M.; Pezzullo, M.; Boldrini, R.; Massimi, L.; Di Rocco, C.M.; Locatelli, F.; Gallo, A. ADAR2-editing activity inhibits glioblastoma growth through the modulation of the CDC14B/Skp2/p21/p27 axis (2013), Oncogene, 32, 998-1009.
[XuFeng 2009] XuFeng, R.; Boyer, M.J.; Shen, H.; Li, Y.; Yu, H.; Gao, Y.; Yang, Q.; Wang, Q.; Cheng, T. ADAR1 is required for hematopoietic progenitor cell survival via RNA editing (2009), Proc. Natl. Acad. Sci. USA, 106, 17763-17768.
[Herbert 1997] Herbert, A.; Alfken, J.; Kim, Y.G.; Mian, I.S.; Nishikura, K.; Rich, A. A Z-DNA binding domain present in the human editing enzyme, double-stranded RNA adenosine deaminase (1997), Proc. Natl. Acad. Sci. USA, 94, 8421-8426.
[Wong 2002] Wong, S.K.; Lazinski, D.W. Replicating hepatitis delta virus RNA is edited in the nucleus by the small form of ADAR1 (2002), Proc. Natl. Acad. Sci. USA, 99, 15118-15123.
[Morse 2002] Morse, D.P.; Aruscavage, P.J.; Bass, B.L. RNA hairpins in noncoding regions of human brain and Caenorhabditis elegans mRNA are edited by adenosine deaminases that act on RNA (2002), Proc. Natl. Acad. Sci. USA, 99, 7906-7911.
[Gallo 2008] Gallo, A.; Galardi, S. A-to-I RNA editing and cancer: from pathology to basic science (2008), RNA Biol., 5, 135-139.
[Riedmann 2008] Riedmann, E.M.; Schopoff, S.; Hartner, J.C.; Jantsch, M.F. Specificity of ADAR-mediated RNA editing in newly identified targets (2008), RNA, 14, 1110-1118.
[Palladino 2000] Palladino, M.J.; Keegan, L.P.; O'Connell, M.A.; Reenan, R.A. dADAR, a Drosophila double-stranded RNA-specific adenosine deaminase is highly developmentally regulated and is itself a target for RNA editing (2000), RNA, 6, 1004-1018.
[Wong 2001] Wong, S.K.; Sato, S.; Lazinski, D.W. Substrate recognition by ADAR1 and ADAR2 (2001), RNA, 7, 846-858.
[Macbeth 2005] Macbeth, M.R.; Schubert, H.L.; Vandemark, A.P.; Lingam, A.T.; Hill, C.P.; Bass B.L. Inositol hexakisphosphate is bound in the ADAR2 core and required for RNA editing (2005), Science, 309, 1534-1539.
[Hundley 2010] Hundley, H.A.; Bass, B.L. ADAR editing in double-stranded UTRs and other noncoding RNA sequences (2010), Trends Biochem. Sci., 35, 377-383.
[Li 2009] Li, Z.; Wolff, K.C.; Samuel, C.E. RNA adenosine deaminase ADAR1 deficiency leads to increased activation of protein kinase PKR and reduced vesicular stomatitis virus growth following interferon treatment (2009), Virology, 396, 316-322.
[Samuel 2011] Samuel, C.E. Adenosine deaminases acting on RNA (ADARs) are both antiviral and proviral (2011), Virology, 411, 180-193.
[Qiu 2013] Qiu, W.; Wang, X.; Buchanan, M.; He, K.; Sharma, R.; Zhang, L.; Wang, Q.; Yu, J. ADAR1 is essential for intestinal homeostasis and stem cell maintenance (2013), Cell Death Dis., 4, e599.
[Weiden 2014] Weiden, M.D.; Hoshino, S.; Levy, D.N.; Li, Y.; Kumar, R.; Burke, S.A.; Dawson, R.; Hioe, C.E.; Borkowsky, W.; Rom, W.N.; Hoshino, Y. Adenosine deaminase acting on RNA-1 (ADAR1) inhibits HIV-1 replication in human alveolar macrophages (2014), PLoS ONE, 9, e108476.
[Tang 2015a] Tang, Y.D.; Na, L.; Fu, L.H.; Yang, F.; Zhu, C.H.; Tang, L.; Li, Q.; Wang, J.Y.; Li, Z.; Wang, X.F.; Li, C.Y.; Wang, X.; Zhou, J.H. Double-stranded RNA-specific adenosine deaminase 1 (ADAR1) promotes EIAV replication and infectivity (2015), Virology, 476, 364-371.
[Tang 2016] Tang, Y.D.; Zhang, X.; Na, L.; Wang, X.F.; Fu, L.H.; Zhu, C.H.; Wang, X.; Zhou, J.H. Double-stranded-RNA-specific adenosine deaminase 1 (ADAR1) is proposed to contribute to the adaptation of equine infectious anemia virus from horses to donkeys (2016), Arch. Virol., 161, 2667-2672 .
[Song 2016] Song, C.; Sakurai, M.; Shiromoto, Y.; Nishikura, K. Functions of the RNA editing enzyme ADAR1 and their relevance to human diseases (2016), Genes (Basel), 7, E129 .
[Tomaselli 2015] Tomaselli, S.; Galeano, F.; Alon, S.; Raho, S.; Galardi, S.; Polito, V.A.; Presutti, C.; Vincenti, S.; Eisenberg, E.; Locatelli, F.; Gallo, A. Modulation of microRNA editing, expression and processing by ADAR2 deaminase in glioblastoma (2015), Genome Biol., 16, 5 .
[George 2016] George, C.X.; Ramaswami, G.; Li, J.B.; Samuel, C.E. Editing of cellular self-RNAs by adenosine deaminase ADAR1 suppresses innate immune stress responses (2016), J. Biol. Chem., 291, 6158-6168 .
[Samuel 2019] Samuel, C.E. Adenosine deaminase acting on RNA (ADAR1), a suppressor of double-stranded RNA-triggered innate immune responses (2019), J. Biol. Chem., 294, 1710-1720 .
[Zhou 2019] Zhou, S.; Yang, C.; Zhao, F.; Huang, Y.; Lin, Y.; Huang, C.; Ma, X.; Du, J.; Wang, Y.; Long, G.; He, J.; Liu, C.; Zhang, P. Double-stranded RNA deaminase ADAR1 promotes the Zika virus replication by inhibiting the activation of protein kinase PKR (2019), J. Biol. Chem., 294, 18168-18180 .
[Gannon 2018] Gannon, H.S.; Zou, T.; Kiessling, M.K.; Gao, G.F.; Cai, D.; Choi, P.S.; Ivan, A.P.; Buchumenski, I.; Berger, A.C.; Goldstein, J.T.; Cherniack, A.D.; Vazquez, F.; Tsherniak, A.; Levanon, E.Y.; Hahn, W.C.; Meyerson, M. Identification of ADAR1 adenosine deaminase dependency in a subset of cancer cells (2018), Nat. Commun., 9, 5450 .
[Phelps 2015] Phelps, K.J.; Tran, K.; Eifler, T.; Erickson, A.I.; Fisher, A.J.; Beal, P.A. Recognition of duplex RNA by the deaminase domain of the RNA editing enzyme ADAR2 (2015), Nucleic Acids Res., 43, 1123-1132 .
[Wang 2015] Wang, X.; Vukovic, L.; Koh, H.R.; Schulten, K.; Myong, S. Dynamic profiling of double-stranded RNA binding proteins (2015), Nucleic Acids Res., 43, 7566-7576 .
[Li 2015] Li, Z.; Tian, Y.; Tian, N.; Zhao, X.; Du, C.; Han, L.; Zhang, H. Aberrant alternative splicing pattern of ADAR2 downregulates adenosine-to-inosine editing in glioma (2015), Oncol. Rep., 33, 2845-2852 .
[Liddicoat 2015] Liddicoat, B.J.; Piskol, R.; Chalk, A.M.; Ramaswami, G.; Higuchi, M.; Hartner, J.C.; Li, J.B.; Seeburg, P.H.; Walkley, C.R. RNA editing by ADAR1 prevents MDA5 sensing of endogenous dsRNA as nonself (2015), Science, 349, 1115-1120 .
[Dai 2016] Dai, L.; Liu, X.C.; Ye, S.; Li, H.W.; Chen, D.F.; Yu, X.J.; Huang, X.T.; Zhang, L.; Yang, F.; Yang, J.S.; Yang, W.J. The RNA-editing deaminase ADAR is involved in stress resistance of Artemia diapause embryos (2016), Stress, 19, 609-620 .
[Tang 2015b] Tang, Y.D.; Na, L.; Fu, L.H.; Yang, F.; Zhu, C.H.; Tang, L.; Li, Q.; Wang, J.Y.; Li, Z.; Wang, X.F.; Li, C.Y.; Wang, X.; Zhou, J.H. Double-stranded RNA-specific adenosine deaminase 1 (ADAR1) promotes EIAV replication and infectivity (2015), Virology, 476, 364-371 .